Pathway figure: PAR2-dependent activation of GSK3B in normal colon stem cells
Paper: GSK3β, a Master Kinase in the Regulation of Adult Stem Cell Behavior. Claire Racaud-Sultan, et al. Cells. 2021 Feb;10(2):225. PMC7911451, Figure 4

Caption: PAR2-dependent activation of GSK3β in normal colon stem cells. PAR2 activation by protease-dependent cleavage can induce a β arrestin-dependent signaling pathway resulting in GSK3β activation through its de-phosphorylation by the phosphatase PP2A. This signaling pathway is controlled by the Rho kinase activated by adhesive stress. Gene transcription of integrins, metalloproteases (MMP) and their inhibitors (TIMP), is regulated by the PAR2/GSK3β pathway. Active GSK3β counteracts stress-induced apoptosis by multiple mechanisms (see , “GSK3β and key functions of adult stem cells”). In the physiology of colon stem cells, the pro-survival signaling of PAR2 is sexually dimorphic depending on GSK3β or on Akt.
